Ccl9: innate immunity interactions
Curated in InnateDB. Organism: Mus musculus.

- Complex of 3 interactors (physical interaction; Ccl9 dna). pull down, PMID 20498053
- Rela interacts with Ccl9 (physical association; Ccl9 dna). chromatin immunoprecipitation assay, mast cell, liver, PMID 18772140
- Rxra interacts with Ccl9 (transcriptional regulation; Ccl9 dna). chromatin immunoprecipitation assay, macrophage, peritoneal macrophage, PMID 20498053